LIFR: pathway-derived functional interactions
Reactome functional interaction network. Organism: Homo sapiens.

- LIFR is functionally linked, without direction, to [same complex, shared input] CLCF1, CNTF, CNTFR, CRLF1, CTF1, IL6ST, JAK1, JAK2, LIF, OSM.